Enzyme: phenyl-phosphate phosphatase/carboxylase
EC 4.1.1.123
Class: Lyases > Carbon-carbon lyases > Carboxy-lyases
Systematic name: 4-hydroxybenzoate carboxy-lyase (phenyl phosphate-forming)
Also called: phenyl phosphate carboxylase

## Reaction
- 4-hydroxybenzoate + phosphate = phenyl phosphate + CO2 + H2O

## Reactions in KEGG
- Phenolic phosphate + CO2 + H2O <=> 4-Hydroxybenzoate + Orthophosphate (R05603)

## Substrates
- 4-hydroxybenzoate; phosphate

## Products
- phenyl phosphate; CO2; H2O

## Pathways
- Aminobenzoate degradation (map00627)
- Microbial metabolism in diverse environments (map01120)

## Comment
- The enzyme, characterized from the bacterium Thauera aromatica, participates in an anaerobic phenol degradation pathway. It catalyses the para dephosphorylation and carboxylation of phenylphosphate to 4-hydroxybenzoate. The enzyme from Thauera aromatica consists of four different subunits and requires K+ and a divalent metal cation (Mg2+ or Mn2+) for activity. It is strongly inhibited by oxygen.

## Orthologs
- phenyl-phosphate phosphatase/carboxylase subunit beta (ppcB, K25933)
- phenyl-phosphate phosphatase/carboxylase subunit delta (ppcD, K25935)
- phenyl-phosphate phosphatase/carboxylase subunit gamma (ppcC, K25934)
- phenyl-phosphate phosphatase/carboxylase subunit alpha (ppcA, K25932)

## History
- EC 4.1.1.123 created 2022

## References
- Schuhle K and Fuchs G. Phenylphosphate carboxylase: a new C-C lyase involved in anaerobic phenol metabolism in Thauera aromatica. J Bacteriol 186:4556-67 (2004) PMID:15231788
